D-glycero-D-manno-heptose 7-phosphate biosynthesis in Campylobacter lari (strain RM2100 / D67 / ATCC BAA-1060)

Class: Carbohydrate biosynthesis

Sub-pathway: D-glycero-alpha-D-manno-heptose 7-phosphate and D-glycero-beta-D-manno-heptose 7-phosphate from sedoheptulose 7-phosphate
Step 1 of 1: Phosphoheptose isomerase, gene gmhA (Cla_0478), UniProt B9KFJ1, EC 5.3.1.28
  2 D-sedoheptulose 7-phosphate = D-glycero-alpha-D-manno-heptose 7-phosphate + D-glycero-beta-D-manno-heptose 7-phosphate [RHEA:27489]
  Cofactors: Zn(2+)
  Location: Cytoplasm
  Evidence for the pathway: by sequence model
